Equation: 2,4-diacetamido-2,4,6-trideoxy-alpha-D-mannopyranose + phosphoenolpyruvate + H2O = N,N-diacetyllegionaminate + phosphate
Participants:
- 2,4-diacetamido-2,4,6-trideoxy-alpha-D-mannopyranose [2,4-diacetamido-2,4,6-trideoxy-α-D-mannopyranose]: CHEBI:68645; formula C10H18N2O5, charge 0; SMILES CC(=O)N[C@H]1[C@H](O)[C@H](NC(C)=O)[C@@H](O)O[C@@H]1C
- phosphoenolpyruvate [phosphonatoenolpyruvate]: CHEBI:58702; formula C3H2O6P, charge -3; SMILES C=C(OP(=O)([O-])[O-])C(=O)[O-]
- H2O [water]: CHEBI:15377; formula H2O, charge 0; SMILES O
- N,N-diacetyllegionaminate: CHEBI:68669; formula C13H21N2O8, charge -1; SMILES CC(=O)N[C@@H]([C@@H]1O[C@](O)(C(=O)[O-])C[C@H](O)[C@H]1NC(C)=O)[C@@H](C)O
- phosphate [hydrogenphosphate]: CHEBI:43474; formula HO4P, charge -2; SMILES O=P([O-])([O-])O
Reaction SMILES (left to right): CC(=O)N[C@H]1[C@H](O)[C@H](NC(C)=O)[C@@H](O)O[C@@H]1C.C=C(OP(=O)([O-])[O-])C(=O)[O-].[H]O[H]>>[H][C@@]1([C@H](NC(C)=O)[C@@H](C)O)O[C@](O)(C(=O)[O-])C[C@H](O)[C@H]1NC(C)=O.O=P([O-])([O-])O
Status: approved, chemically balanced.

Enzymes curated in Swiss-Prot (2 proteins, 2 organisms):
- Campylobacter jejuni subsp. jejuni serotype O:2 (strain ATCC 700819 / NCTC 11168): legI (Q0P8T1; experimental; PMID:19282391)
- Legionella pneumophila subsp. pneumophila (strain Philadelphia 1 / ATCC 33152 / DSM 7513): neuB (Q5ZXH9; experimental; PMID:18275154)

Literature: PMID:19282391, PMID:18275154

Enzyme classification: EC 2.5.1.101, N,N'-diacetyllegionaminate synthase
Cross-references: MetaCyc RXN-12238; KEGG R10304
Rhea entry RHEA:34507.
